Causal activity model. Organism: Homo sapiens.

1. signaling adaptor activity, enabled by WWC1 [PMID 35429439]
   input: SAV1 [PMID 35429439]; LATS1 [PMID 35429439]; LATS2 [PMID 35429439]
   occurs in: cytoplasm [PMID 35429439]
   part of: hippo signaling [PMID 35429439]
   provides input for step 4 (STK3 protein serine/threonine kinase activity) [PMID 35429439]; step 3 (STK4 protein serine/threonine kinase activity) [PMID 35429439]
2. protein serine/threonine kinase activator activity, enabled by SAV1 [PMID 35429439]
   input: STK3 [PMID 35429439]; STK4 [PMID 35429439]
   occurs in: cytoplasm [PMID 35429439]
   part of: hippo signaling [PMID 35429439]
   directly positively regulates (+) step 4 (STK3 protein serine/threonine kinase activity) [PMID 35429439]; step 3 (STK4 protein serine/threonine kinase activity) [PMID 35429439]
3. protein serine/threonine kinase activity, enabled by STK4 [PMID 35429439]
   input: LATS1 [PMID 35429439]; LATS2 [PMID 35429439]
   occurs in: cytoplasm [PMID 35429439]
   part of: hippo signaling [PMID 35429439]
   directly positively regulates (+) step 9 (LATS1 protein serine/threonine kinase activity) [PMID 35429439]; step 8 (LATS2 protein serine/threonine kinase activity) [PMID 35429439]; step 6 (MOB1B protein serine/threonine kinase activator activity) [PMID 35429439]; step 5 (MOB1A protein serine/threonine kinase activator activity) [PMID 35429439]
4. protein serine/threonine kinase activity, enabled by STK3 [PMID 15688006]
   input: LATS1 [PMID 15688006]; LATS2 [PMID 35429439]
   occurs in: cytoplasm [PMID 35429439]
   part of: hippo signaling [PMID 15688006]
   directly positively regulates (+) step 9 (LATS1 protein serine/threonine kinase activity) [PMID 15688006]; step 8 (LATS2 protein serine/threonine kinase activity) [PMID 15688006]; step 6 (MOB1B protein serine/threonine kinase activator activity) [PMID 15688006]; step 5 (MOB1A protein serine/threonine kinase activator activity) [PMID 15688006]
5. protein serine/threonine kinase activator activity, enabled by MOB1A [PMID 18328708]
   input: LATS1 [PMID 18328708]; LATS2 [PMID 18328708]
   occurs in: cytoplasm [PMID 18328708]
   part of: hippo signaling [PMID 18328708]
   directly positively regulates (+) step 9 (LATS1 protein serine/threonine kinase activity) [PMID 18328708]; step 8 (LATS2 protein serine/threonine kinase activity) [PMID 18328708]
6. protein serine/threonine kinase activator activity, enabled by MOB1B [PMID 18328708]
   input: LATS1 [PMID 18328708]; LATS2 [PMID 18328708]
   occurs in: cytoplasm [PMID 18328708]
   part of: hippo signaling [PMID 18328708]
   directly positively regulates (+) step 9 (LATS1 protein serine/threonine kinase activity) [PMID 18328708]; step 8 (LATS2 protein serine/threonine kinase activity) [PMID 18328708]
7. MAP kinase kinase kinase kinase activity, enabled by MAP4K4 [PMID 26437443]
   input: LATS1 [PMID 26437443]; LATS2 [PMID 26437443]
   occurs in: cytoplasm [PMID 26437443]
   part of: positive regulation of hippo signaling [PMID 26437443]
   directly positively regulates (+) step 9 (LATS1 protein serine/threonine kinase activity) [PMID 26437443]; step 8 (LATS2 protein serine/threonine kinase activity) [PMID 26437443]
8. protein serine/threonine kinase activity, enabled by LATS2 [PMID 35429439]
   input: WWTR1 [PMID 35429439]; YAP1 [PMID 35429439]
   occurs in: cytoplasm [PMID 35429439]
   part of: hippo signaling [PMID 35429439]
   directly negatively regulates (-) step 11 (YAP1 transcription coregulator activity) [PMID 35429439]; step 10 (WWTR1 transcription coregulator activity) [PMID 35429439]
9. protein serine/threonine kinase activity, enabled by LATS1 [PMID 35429439]
   input: YAP1 [PMID 35429439]; WWTR1 [PMID 35429439]
   occurs in: cytoplasm [PMID 35429439]
   part of: hippo signaling [PMID 35429439]
   directly negatively regulates (-) step 11 (YAP1 transcription coregulator activity) [PMID 35429439]; step 10 (WWTR1 transcription coregulator activity) [PMID 35429439]
10. transcription coregulator activity, enabled by WWTR1 [PMID 19010321]
   occurs in: nucleus [PMID 19010321]
   part of: hippo signaling [PMID 35429439]
11. transcription coregulator activity, enabled by YAP1 [PMID 18158288]
   input: TEAD1 [PMID 18579750]; TEAD2 [PMID 18579750]; TEAD3 [PMID 18579750]; TEAD4 [PMID 18579750]
   occurs in: nucleus [PMID 35429439]
   part of: hippo signaling [PMID 35429439]

Gene products: LATS1, LATS2, MAP4K4, MOB1A, MOB1B, SAV1, STK3, STK4, TEAD1, TEAD2, TEAD3, TEAD4, WWC1, WWTR1, YAP1

Model: Regulation of Hippo signaling by MAP4K4 (Human).
The regulation has been capture for MAP4k4 because it is the one used for experimental evidences but according to KO, at least MAP4K1, MAP4K2, MAP4K6 and MAP4K7 are also able to regulate the hippo signaling.